RHEA:67012: mRNA guanylyltransferase

Enzyme classification: EC 2.7.7.50, mRNA guanylyltransferase
Equation: a 5'-end diphospho-ribonucleoside in mRNA + GTP + H(+) = a 5'-end (5'-triphosphoguanosine)-ribonucleoside in mRNA + diphosphate
Participants:
- a 5'-end diphospho-ribonucleoside in mRNA: GENERIC:17165; reactive part a 5'-diphospho-ribonucleoside residue (CHEBI:167616)
- GTP [GTP(4−)]: CHEBI:37565; formula C10H12N5O14P3, charge -4; SMILES Nc1nc2c(ncn2[C@@H]2O[C@H](COP(=O)([O-])OP(=O)([O-])OP(=O)([O-])[O-])[C@@H](O)[C@H]2O)c(=O)[nH]1
- H(+) [hydron]: CHEBI:15378; formula H, charge 1; SMILES [H+]
- a 5'-end (5'-triphosphoguanosine)-ribonucleoside in mRNA: GENERIC:17166; reactive part a 5'-(5'-triphosphoguanosine)-ribonucleoside residue (CHEBI:167617)
- diphosphate [diphosphate(3−)]: CHEBI:33019; formula HO7P2, charge -3; SMILES O=P([O-])([O-])OP(=O)([O-])O
Reaction SMILES (left to right): *O[C@H]1[C@@H](O)[C@H](*)O[C@@H]1COP(=O)([O-])OP(=O)([O-])[O-].NC1=NC2=C(N=CN2[C@@H]2O[C@H](COP(=O)([O-])OP(=O)([O-])OP(=O)([O-])[O-])[C@@H](O)[C@H]2O)C(=O)N1.[H+]>>*O[C@H]1[C@@H](O)[C@H](*)O[C@@H]1COP(=O)([O-])OP(=O)([O-])OP(=O)([O-])OC[C@H]1O[C@@H](N2C=NC3=C2N=C(N)NC3=O)[C@H](O)[C@@H]1O.O=P([O-])([O-])OP(=O)([O-])O
Status: approved, chemically balanced.
Cross-references: MetaCyc MRNA-GUANYLYLTRANSFERASE-RXN
Comment: Multi-step reaction: RHEA:19881 and RHEA:67016
General form of 1 reaction(s):
- a 5'-end diphospho-(purine-ribonucleoside) in mRNA + GTP + H(+) = a 5'-end (5'-triphosphoguanosine)-(purine-ribonucleoside) in mRNA + diphosphate (RHEA:54592)

Enzymes curated in Swiss-Prot (137 proteins, 114 organisms):
- African swine fever virus (strain Badajoz 1971 Vero-adapted) (Ba71V) (ASFV): Ba71V-101, mRNA-capping enzyme (P32094; experimental; PMID:8382399)
- Banna virus (BAV): Segment-3, Viral guanylyltransferase VP3 (Q9INI4; experimental; PMID:15784908)
- Caenorhabditis elegans: cel-1, mRNA-capping enzyme (Q17607; physiological direction left-to-right; experimental; PMID:9200605)
- Homo sapiens (Human): RNGTT, mRNA-capping enzyme (O60942; physiological direction left-to-right; experimental; PMID:9473487)
- Mus musculus (Mouse): Rngtt, mRNA-capping enzyme (O55236; physiological direction left-to-right; experimental; PMID:21683636)
- Rotavirus A (isolate RVA/Monkey/South Africa/SA11-H96/1958/G3P5B[2]) (RV-A) (Simian Agent 11 (isolate SI/South Africa/H96/58)): Protein VP3 (A2T3S5; experimental; PMID:10603323)
- Saccharomyces cerevisiae (strain ATCC 204508 / S288c) (Baker's yeast): CEG1, mRNA-capping enzyme subunit alpha (Q01159; physiological direction left-to-right; experimental; PMID:6094533)
- Severe acute respiratory syndrome coronavirus 2 (2019-nCoV) (SARS-CoV-2): Replicase polyprotein 1a (P0DTC1; physiological direction right-to-left; experimental; PMID:35944563); rep, Replicase polyprotein 1ab (P0DTD1; physiological direction right-to-left; experimental; PMID:35944563)
- Toxoplasma gondii (strain ATCC 50611 / Me49): TGME49_305320, mRNA guanylyltransferase (A0A125YYB5; physiological direction left-to-right; experimental; PMID:40595475)
- Trypanosoma brucei brucei (strain 927/4 GUTat10.1): CE1, mRNA-recapping enzyme (Q381X9; physiological direction left-to-right; experimental; PMID:26038549, PMID:39011881); CGM1, Cap guanylyltransferase-methyltransferase 1 (Q57V03; physiological direction left-to-right; curator inference; PMID:17416901)
- Acanthamoeba polyphaga mimivirus (APMV): MIMI_R382, Probable mRNA-capping enzyme (Q5UQX1)
- Aedes pseudoscutellaris reovirus (isolate France) (ApRV): S5, Outer capsid protein VP5 (Q2Y0E6)
- African swine fever virus (isolate Pig/Kenya/KEN-50/1950) (ASFV): Ken-113, mRNA-capping enzyme (P0C995; by similarity)
- African swine fever virus (isolate Tick/Malawi/Lil 20-1/1983) (ASFV): Mal-109, mRNA-capping enzyme (Q65216; by similarity)
- African swine fever virus (isolate Tick/South Africa/Pretoriuskop Pr4/1996) (ASFV): Pret-113, mRNA-capping enzyme (P0C993; by similarity)
- African swine fever virus (isolate Warthog/Namibia/Wart80/1980) (ASFV): War-111, mRNA-capping enzyme (P0C994; by similarity)
- Aquareovirus A (isolate Chum salmon/Japan/CSRV/1981) (AQRV-A): S1, Outer capsid protein VP1 (Q8VA43)
- Aquareovirus C (isolate Golden shiner/USA/GSRV/1977) (AQRV-C): S1, Outer capsid protein VP1 (Q8JU62)
- Aquareovirus G (isolate American grass carp/USA/PB01-155/-) (AQRV-G): S1, Outer capsid protein VP1 (B2BND9)
- Autographa californica nuclear polyhedrosis virus (AcMNPV): LEF-4, mRNA capping enzyme LEF-4 (P41477)
- Avian infectious bronchitis virus (strain Beaudette CK) (IBV): rep, Replicase polyprotein 1ab (P0C6Y2; physiological direction left-to-right; by similarity)
- Avian infectious bronchitis virus (strain Beaudette) (IBV): rep, Replicase polyprotein 1ab (P0C6Y1; physiological direction left-to-right; by similarity)
- Avian infectious bronchitis virus (strain M41) (IBV): rep, Replicase polyprotein 1ab (P0C6Y3; physiological direction left-to-right; by similarity)
- Bat coronavirus 133/2005 (BtCoV) (BtCoV/133/2005): 1a, Replicase polyprotein 1a (P0C6F7; physiological direction right-to-left; by similarity); rep, Replicase polyprotein 1ab (P0C6W1; physiological direction left-to-right; by similarity)
- Bat coronavirus 279/2005 (BtCoV) (BtCoV/279/2005): 1a, Replicase polyprotein 1a (P0C6F5; physiological direction right-to-left; by similarity); rep, Replicase polyprotein 1ab (P0C6V9; physiological direction left-to-right; by similarity)
- Bat coronavirus 512/2005 (BtCoV) (BtCoV/512/2005): rep, Replicase polyprotein 1ab (P0C6W0; physiological direction left-to-right; by similarity)
- Bat coronavirus HKU3 (BtCoV) (SARS-like coronavirus HKU3): 1a, Replicase polyprotein 1a (P0C6F8; physiological direction right-to-left; by similarity); rep, Replicase polyprotein 1ab (P0C6W2; physiological direction left-to-right; by similarity)
- Bat coronavirus HKU4 (BtCoV) (BtCoV/HKU4/2004): 1a, Replicase polyprotein 1a (P0C6T4; physiological direction right-to-left; by similarity); rep, Replicase polyprotein 1ab (P0C6W3; physiological direction left-to-right; by similarity)
- Bat coronavirus HKU5 (BtCoV) (BtCoV/HKU5/2004): 1a, Replicase polyprotein 1a (P0C6T5; physiological direction right-to-left; by similarity); rep, Replicase polyprotein 1ab (P0C6W4; physiological direction left-to-right; by similarity)
- Bat coronavirus HKU9 (BtCoV) (BtCoV/HKU9): 1a, Replicase polyprotein 1a (P0C6T6; physiological direction right-to-left; by similarity); rep, Replicase polyprotein 1ab (P0C6W5; physiological direction left-to-right; by similarity)
- Bat coronavirus Rp3/2004 (BtCoV/Rp3/2004) (SARS-like coronavirus Rp3): 1a, Replicase polyprotein 1a (P0C6T7; physiological direction right-to-left; by similarity); rep, Replicase polyprotein 1ab (P0C6W6; physiological direction right-to-left; by similarity)
- Bovine coronavirus (strain 98TXSF-110-ENT) (BCoV-ENT) (BCV): 1a, Replicase polyprotein 1a (P0C6T8; physiological direction right-to-left; by similarity); rep, Replicase polyprotein 1ab (P0C6W7; physiological direction left-to-right; by similarity)
- Bovine coronavirus (strain 98TXSF-110-LUN) (BCoV-LUN) (BCV): 1a, Replicase polyprotein 1a (P0C6T9; physiological direction right-to-left; by similarity); rep, Replicase polyprotein 1ab (P0C6W8; physiological direction left-to-right; by similarity)
- Bovine coronavirus (strain Mebus) (BCoV) (BCV): 1a, Replicase polyprotein 1a (P0C6U0; physiological direction right-to-left; by similarity); rep, Replicase polyprotein 1ab (P0C6W9; physiological direction left-to-right; by similarity)
- Bovine coronavirus (strain Quebec) (BCoV) (BCV): 1a, Replicase polyprotein 1a (P0C6U1; physiological direction right-to-left; by similarity); rep, Replicase polyprotein 1ab (P0C6X0; physiological direction left-to-right; by similarity)
- Camelpox virus (strain CMS): CMP103R, mRNA-capping enzyme catalytic subunit (Q775U0)
- Camelpox virus (strain M-96): CMLV104, mRNA-capping enzyme catalytic subunit (Q8V2R8)
- Candida albicans (Yeast): CGT1, mRNA-capping enzyme subunit alpha (P78587; physiological direction left-to-right; by similarity)
- Candida glabrata (strain ATCC 2001 / BCRC 20586 / JCM 3761 / NBRC 0622 / NRRL Y-65 / CBS 138) (Yeast) (Nakaseomyces glabratus): CEG1, mRNA-capping enzyme subunit alpha (Q6FQ31; physiological direction left-to-right; by similarity)
- Cowpox virus (strain Brighton Red) (CPV): CPXV118, mRNA-capping enzyme catalytic subunit (Q8QMV9)
- Cowpox virus (strain GRI-90 / Grishak) (CPV): E1R, mRNA-capping enzyme catalytic subunit (Q80DX6)
- Cryphonectria parasitica mycoreovirus 1 (strain 9B21) (CpMYRV-1): S3, Outer capsid protein VP3 (Q7TDB4)
- Danio rerio (Zebrafish) (Brachydanio rerio): rngtt, mRNA-capping enzyme (Q6NY98; physiological direction left-to-right)
- Debaryomyces hansenii (strain ATCC 36239 / CBS 767 / BCRC 21394 / JCM 1990 / NBRC 0083 / IGC 2968) (Yeast) (Torulaspora hansenii): CEG1, mRNA-capping enzyme subunit alpha (Q6BT58; physiological direction left-to-right; by similarity)
- Eidolon helvum bat coronavirus CMR704-P12 (Ei-BatCoV_C704): rep, Replicase polyprotein 1ab (A0A2Z4EVM4; physiological direction left-to-right; by similarity)
- Eremothecium gossypii (strain ATCC 10895 / CBS 109.51 / FGSC 9923 / NRRL Y-1056) (Yeast) (Ashbya gossypii): CEG1, mRNA-capping enzyme subunit alpha (Q755D0; physiological direction left-to-right; by similarity)
- Feline coronavirus (strain FIPV WSU-79/1146) (FCoV): rep, Replicase polyprotein 1ab (Q98VG9; physiological direction left-to-right; by similarity)
- Fowlpox virus (strain NVSL) (FPV): FPV146, mRNA-capping enzyme catalytic subunit (Q9J584)
- Human coronavirus 229E (HCoV-229E): rep, Replicase polyprotein 1ab (P0C6X1; physiological direction left-to-right; by similarity)
- Human coronavirus HKU1 (isolate N1) (HCoV-HKU1): 1a, Replicase polyprotein 1a (P0C6U3; physiological direction right-to-left; by similarity); rep, Replicase polyprotein 1ab (P0C6X2; physiological direction left-to-right; by similarity)
- Human coronavirus HKU1 (isolate N2) (HCoV-HKU1): 1a, Replicase polyprotein 1a (P0C6U4; physiological direction right-to-left; by similarity); rep, Replicase polyprotein 1ab (P0C6X3; physiological direction left-to-right; by similarity)
- Human coronavirus HKU1 (isolate N5) (HCoV-HKU1): 1a, Replicase polyprotein 1a (P0C6U5; physiological direction right-to-left; by similarity); rep, Replicase polyprotein 1ab (P0C6X4; physiological direction left-to-right; by similarity)
- Human coronavirus NL63 (HCoV-NL63): rep, Replicase polyprotein 1ab (P0C6X5; physiological direction left-to-right; by similarity)
- Human coronavirus OC43 (HCoV-OC43): 1a, Replicase polyprotein 1a (P0C6U7; physiological direction right-to-left; by similarity); rep, Replicase polyprotein 1ab (P0C6X6; physiological direction left-to-right; by similarity)
- Kluyveromyces lactis (strain ATCC 8585 / CBS 2359 / DSM 70799 / NBRC 1267 / NRRL Y-1140 / WM37) (Yeast) (Candida sphaerica): CEG1, mRNA-capping enzyme subunit alpha (Q6CWR0; physiological direction left-to-right; by similarity)
- Lymantria dispar cypovirus 1 (isolate Rao) (LdCPV-1): S4, Outer capsid protein VP4 (Q91ID8)
- Middle East respiratory syndrome-related coronavirus (isolate United Kingdom/H123990006/2012) (MERS-CoV) (Betacoronavirus England 1): 1a, Replicase polyprotein 1a (K9N638; physiological direction right-to-left; by similarity); rep, Replicase polyprotein 1ab (K9N7C7; physiological direction left-to-right; by similarity)
- Monkeypox virus (MPXV): OPG113, mRNA-capping enzyme catalytic subunit (A0A7H0DN85; by similarity)
- Murine coronavirus (strain 2) (MHV-2) (Murine hepatitis virus): 1a, Replicase polyprotein 1a (P0C6U9; physiological direction right-to-left; by similarity); rep, Replicase polyprotein 1ab (P0C6X8; physiological direction left-to-right; by similarity)
- Murine coronavirus (strain A59) (MHV-A59) (Murine hepatitis virus): 1a, Replicase polyprotein 1a (P0C6V0; physiological direction right-to-left; by similarity); rep, Replicase polyprotein 1ab (P0C6X9; physiological direction left-to-right; by similarity)
- Murine coronavirus (strain JHM) (MHV-JHM) (Murine hepatitis virus): 1a, Replicase polyprotein 1a (P0C6V1; physiological direction right-to-left; by similarity); rep, Replicase polyprotein 1ab (P0C6Y0; physiological direction left-to-right; by similarity)
- Neurospora crassa (strain ATCC 24698 / 74-OR23-1A / CBS 708.71 / DSM 1257 / FGSC 987): rnp-2, mRNA-capping enzyme subunit alpha (Q7SB53; physiological direction left-to-right; by similarity)
- Orgyia pseudotsugata multicapsid polyhedrosis virus (OpMNPV): LEF-4, mRNA capping enzyme LEF-4 (O10340; by similarity)
- Pacific salmon nidovirus (PsNV): rep, Replicase polyprotein 1ab (A0AAE6IRP8; physiological direction left-to-right; by similarity)
- Paramecium bursaria Chlorella virus 1 (PBCV-1): A103R, mRNA-capping enzyme (Q84424)
- Porcine epidemic diarrhea virus (strain CV777) (PEDV): 1a, Replicase polyprotein 1a (P0C6V6; physiological direction right-to-left; by similarity); rep, Replicase polyprotein 1ab (P0C6Y4; physiological direction right-to-left; by similarity)
- Porcine transmissible gastroenteritis coronavirus (strain Purdue) (TGEV): rep, Replicase polyprotein 1ab (P0C6Y5; physiological direction left-to-right; by similarity)
- Rabbit fibroma virus (strain Kasza) (RFV) (Shope fibroma virus (strain Kasza)): D3R, mRNA-capping enzyme catalytic subunit (P25950)
- Reovirus type 1 (strain Lang) (T1L) (Mammalian orthoreovirus 1): L2, Outer capsid protein lambda-2 (Q91RA6)
- Reovirus type 2 (strain D5/Jones) (T2J) (Mammalian orthoreovirus 2): L2, Outer capsid protein lambda-2 (Q91RA4)
- Reovirus type 3 (strain Dearing) (T3D) (Mammalian orthoreovirus 3): L2, Outer capsid protein lambda-2 (P11079)
- Rice dwarf virus (isolate Akita) (RDV): Putative mRNA-capping enzyme P5 (P14583)
- Rice dwarf virus (isolate Fujian) (RDV): Putative mRNA-capping enzyme P5 (Q85437)
- Rice gall dwarf virus (RGDV): Putative mRNA-capping enzyme P5 (Q1WNZ7)
- Rice ragged stunt virus (isolate Thailand) (RRSV): S2, Outer capsid protein VP2 (O56043)
- Rotavirus A (isolate RVA/Equine/United Kingdom/L338/1988/G13P12[18]) (RV-A): Protein VP3 (Q6WNV7; by sequence model)
- Rotavirus A (isolate RVA/Human/Belgium/B4106/2000/G3P11[14]) (RV-A) (Rotavirus A (isolate B4106)): Protein VP3 (Q3ZK57; by sequence model)
- Rotavirus A (isolate RVA/Human/India/116E/1986/G9P8[11]) (RV-A): Protein VP3 (Q91HJ9; by sequence model)
- Rotavirus A (isolate RVA/Human/United Kingdom/A64/1987/G10P11[14]) (RV-A): Protein VP3 (B1NKR1; by sequence model)
- Rotavirus A (isolate RVA/Human/United States/WI61/1983/G9P1A[8]) (RV-A): Protein VP3 (B1NKU3; by sequence model)
- Rotavirus A (isolate RVA/Monkey/United States/TUCH/2003/G3P[24]) (RV-A): Protein VP3 (B3F2X7; by sequence model)
- Rotavirus A (strain RVA/Chicken/Ireland/Ch2/1979/G7P[X]) (RV-A) (Rotavirus A (strain Ch-2)): Protein VP3 (Q6WNV6; by sequence model)
- Rotavirus A (strain RVA/Cow/France/RF/1975/G6P6[1]) (RV-A): Protein VP3 (Q8BB04; by sequence model)
- Rotavirus A (strain RVA/Cow/United Kingdom/UK/1975/G6P7[5]) (RV-A): Protein VP3 (Q6WAT6; by sequence model)
- Rotavirus A (strain RVA/Cow/United States/NCDV-Lincoln/1969/G6P6[1]) (RV-A) (Rotavirus A (strain Nebraska calf diarrhea virus)): Protein VP3 (A7J3A0; by sequence model)
- Rotavirus A (strain RVA/Cow/United States/WC3/1981/G6P7[5]) (RV-A) (Rotavirus (strain Wistar calf 3)): Protein VP3 (B2BMF9; by sequence model)
- Rotavirus A (strain RVA/Human/Indonesia/69M/1980/G8P4[10]) (RV-A): Protein VP3 (Q6WNW3; by sequence model)
- Rotavirus A (strain RVA/Human/Japan/AU-1/1982/G3P3[9]) (RV-A): Protein VP3 (A4ZCW6; by sequence model)
- Rotavirus A (strain RVA/Human/Japan/KU/1995/G1P1A[8]) (RV-A): Protein VP3 (Q9QNB1; by sequence model)
- Rotavirus A (strain RVA/Human/Japan/S2/1980/G2P1B[4]) (RV-A): Protein VP3 (A7J392; by sequence model)
- Rotavirus A (strain RVA/Human/Japan/YO/1977/G3P1A[8]) (RV-A): Protein VP3 (A7J3A4; by sequence model)
- Rotavirus A (strain RVA/Human/Philippines/L26/1987/G12P1B[4]) (RV-A): Protein VP3 (B1NKS7; by sequence model)
- Rotavirus A (strain RVA/Human/United Kingdom/ST3/1975/G4P2A[6]) (RV-A) (Rotavirus A (strain St. Thomas 3)): Protein VP3 (B1NKT9; by sequence model)
- Rotavirus A (strain RVA/Human/United States/D/1974/G1P1A[8]) (RV-A): Protein VP3 (B1NKR5; by sequence model)
- Rotavirus A (strain RVA/Human/United States/DS-1/1976/G2P1B[4]) (RV-A) (Rotavirus A (strain DS1)): Protein VP3 (Q6WNW5; by sequence model)
- Rotavirus A (strain RVA/Human/United States/P/1974/G3P1A[8]) (RV-A): Protein VP3 (B1NKT1; by sequence model)
- Rotavirus A (strain RVA/Human/United States/Wa/1974/G1P1A[8]) (RV-A): Protein VP3 (Q6WVH5; by sequence model)
- Rotavirus A (strain RVA/Pig/United States/OSU/1977/G5P9[7]) (RV-A) (Rotavirus A (strain Ohio State University)): Protein VP3 (Q6WNV8; by sequence model)
- Rotavirus A (strain RVA/SA11-Both/G3P5B[2]) (RV-A) (Simian Agent 11 (strain Both)): Protein VP3 (P15736; by sequence model)
- Rotavirus C (isolate RVC/Cow/Japan/Shintoku/1991/G2P[3]) (RV-C): Protein VP3 (Q65526; by sequence model)
- Rotavirus C (isolate RVC/Human/United Kingdom/Bristol/1989) (RV-C): Protein VP3 (Q82041; by sequence model)
- Rotavirus C (strain RVC/Pig/United States/Cowden/1980) (RV-C): Protein VP3 (P26192; by sequence model)
- Rotavirus X (isolate RVX/Human/Bangladesh/NADRV-B219/2002/GXP[X]) (RV ADRV-N) (Rotavirus (isolate novel adult diarrhea rotavirus-B219)): Protein VP3 (A9Q1K9)
- Rotavirus X (strain RVX/Human/China/NADRV-J19/1997/GXP[X]) (RV ADRV-N) (Rotavirus (isolate novel adult diarrhea rotavirus-J19)): Protein VP3 (Q45UF7)
- Schizosaccharomyces pombe (strain 972 / ATCC 24843) (Fission yeast): ceg1, mRNA-capping enzyme subunit alpha (P40997; physiological direction left-to-right; by similarity)
- Severe acute respiratory syndrome coronavirus (SARS-CoV): 1a, Replicase polyprotein 1a (P0C6U8; physiological direction right-to-left; by similarity); rep, Replicase polyprotein 1ab (P0C6X7; by similarity)
- Vaccinia virus (strain Ankara) (VACV): OPG113, mRNA-capping enzyme catalytic subunit (O57209; by similarity)
- Vaccinia virus (strain Copenhagen) (VACV): OPG113, mRNA-capping enzyme catalytic subunit (P20979; by similarity)
- Vaccinia virus (strain Tian Tan) (VACV): OPG113, mRNA-capping enzyme catalytic subunit (Q9JFA8; by similarity)
- Vaccinia virus (strain Western Reserve) (VACV) (Vaccinia virus (strain WR)): OPG113, mRNA-capping enzyme catalytic subunit (P04298)
- Variola virus: D1R, mRNA-capping enzyme catalytic subunit (P0DSX6)
- Variola virus (isolate Human/India/Ind3/1967) (VARV) (Smallpox virus): D1R, mRNA-capping enzyme catalytic subunit (P0DSX5)
- Wound tumor virus (WTV): Putative mRNA-capping enzyme P5 (P12366)
- Yarrowia lipolytica (strain CLIB 122 / E 150) (Yeast) (Candida lipolytica): CEG1, mRNA-capping enzyme subunit alpha (Q6C783; physiological direction left-to-right; by similarity)

Literature: PMID:1058472, PMID:9200605, PMID:21683636, PMID:27317694, PMID:21956912, PMID:1194287, PMID:629955, PMID:3029058, PMID:1194286
